Hypothesized neuroprotective effect of minocycline against COVID-19-induced stroke and neurological dysfunction: possible role of matrix metalloprotease signaling pathway
Hypothesized neuroprotective effect of minocycline against COVID-19-induced stroke and neurological dysfunction: possible role of matrix metalloprotease signaling pathway. Ali Aghajani Shahrivar, et al. Biologia (Bratisl). 2022 Aug 9 ;77(10):3027-3035. PMC9360701, F2

Hypoxia/ischemia/stroke can cause vascular endothelia injury which can lead to production of pro-inflammatory cytokines, such as TNF-α and IL-1β, and free radicals. This phenomenon causes activation of NF-kβ, which leads to activation of MMP-9. In a second pathway, hypoxia/ischemia/stroke can cause activation of PAR-1, t-PA and LRP, activating the conversion of plasminogen to plasmin, which in turn activates furin, leading to MMP3 activation. In a third pathway, hypoxia/ischemia/stroke activates furin via activation of HIF-α, and furin triggers the activation of MMP14; active MMP14 causes activation of MMP2, and TIMP regulates MMP2 activity. In addition to these pathways that activate MMP-2, MMP-3 and MMP-9, other components such as microglia, macrophage and infiltrating neutrophils activate MMP-9, all of which lead to disruption of the extracellular matrix. Disruption of the extracellular matrix can lead to BBB disruption, which initiates neural degeneration. Abbreviations: TNF-α, tumor necrosis factor-alpha; IL-1β, interleukin-1 beta; NF-κB, nuclear factor kappa B; PAR, protease activated receptor 1; t-PA, tissue plasminogen activator; LRP, lipoprotein receptor-related protein; MMP, matrix metalloproteinase; HIF, hypoxia-inducible factor; TIMP, tissue inhibitors of matrix metalloproteinase; BBB, blood brain barrier

Text mining of the figure suggests these Homo sapiens genes: MMP14, MMP2, FURIN, PLG, MMP3, IL1B, MMP9
